MNXR182478: RXN1F-404.c

Reaction: 799-TRI-CIS-NEUROSPORENE (MNXM489458) = 99-DI-CIS-ZETA-CAROTENE (MNXM489758)
Not balanced or not checked.
Compounds:
- 799-TRI-CIS-NEUROSPORENE (MNXM489458; seedM:cpd28676)
- 99-DI-CIS-ZETA-CAROTENE (MNXM489758; seedM:cpd28679)

The same reaction in each source database:
- ModelSEED rxn37819 (RXN1F-404.c): 99-DI-CIS-ZETA-CAROTENE = 2 H+ + 799-TRI-CIS-NEUROSPORENE
